MNXR123219: D-cycloserine:proton symport

Reaction: PMF [side 1] + D-cycloserine [side 1] = PMF [side 2] + D-cycloserine [side 2]
Mass and charge balanced. Transport between compartments.
Compounds:
- PMF (MNXM01; mnx:PMF), H, charge 1, SMILES [H+]
- D-cycloserine (MNXM59345; chebi:75929), C3H7N2O2, charge 1, SMILES [NH3+][C@@H]1CONC1=O

The same reaction in each source database:
- MetaCyc RXN0-5203 (D-cycloserine:proton symport): H+ [outside] + D-cycloserine [outside] <=> H+ [inside] + D-cycloserine [inside]
- Rhea 70703: D-cycloserine(in) + H(+)(in) = D-cycloserine(out) + H(+)(out)
- ModelSEED rxn28671 (RXN0-5203.cp; D-cycloserine:proton symport): H+ [outside] + Cycloserine [outside] = H+ [inside] + Cycloserine [inside]
